# Transferred to 7.2.1.3
EC 1.16.5.1
Class: Oxidoreductases > Oxidizing metal ions > With a quinone or similar compound as acceptor

Comment:
- Transferred entry: ascorbate ferrireductase (transmembrane). Now EC 7.2.1.3, ascorbate ferrireductase (transmembrane)

History:
- EC 1.16.5.1 created 2011, deleted 2018
